# ATP10A
Organism: Homo sapiens
Protein name: Phospholipid-transporting ATPase VA

Ligands in cell-cell communication lists:
- Sodium: listed by MetaLinksDB; metabolite activation; score 616